Reaction: AH2 (MNXM1105763) + (S)-carvone (MNXM1370993) = (1R,4S)-isodihydrocarvone (MNXM1159) + A (MNXM35)
Not balanced or not checked.
Compounds:
- AH2 (MNXM1105763; chebi:17499), H4*, charge 0, SMILES [H][*]([H])([H])[H]
- (S)-carvone (MNXM1370993; chebi:15399), C10H14O, charge 0, SMILES C=C(C)[C@H]1CC=C(C)C(=O)C1
- (1R,4S)-isodihydrocarvone (MNXM1159; chebi:155), C10H16O, charge 0, SMILES C=C(C)[C@H]1CC[C@@H](C)C(=O)C1
- A (MNXM35; chebi:13193), H4*, charge 0, SMILES [H][*]([H])([H])[H]

The same reaction in each source database:
- Rhea: (1R,4S)-isodihydrocarvone + A = (S)-carvone + AH2

Names: carvone reductase
EC numbers: 1.3.99.25 (carvone reductase)
Source identifiers: Rhea 32427
MetaNetX MNXR190325
